Category: A cell cycle-dependent manner
Organism: Homo sapiens
Source: UniProt tissue, tissue

Members (2):
- NINL, RACGAP1